Complex: Integrin alphaX-beta2 complex
Organism: Mus musculus
Complex Portal accession: CPX-3134
Also called: alpha-X/beta-2 integrin complex
Assembly: Heterodimer

Cell adhesion, bi-directional signaling receptor which functions as a link between the extra-cellular matrix and the cytoskeleton. Receptor for fibrinogen in which it recognizes the sequence G-P-R. It mediates cell-cell interaction during inflammatory responses, in particular monocyte adhesion and chemotaxis.

Properties: Heterodimer of an alpha and a beta subunit. The alpha subunit is composed of an heavy and a light chain linked by a disulfide bond. The ligand-binding site forms in a region at the intersection of the integrin alpha-chain beta-propeller and the betaI domain, with the alpha chain being central in determining ligand specificity.

Gene Ontology: alphaX-beta2 integrin complex (GO:0034689); transmembrane signaling receptor activity (GO:0004888); integrin-mediated signaling pathway (GO:0007229); cell-matrix adhesion (GO:0007160)

Components:
Itgb2 (Integrin beta-2, UniProt P11835), 1 copy
Itgax (Integrin alpha-X, UniProt Q9QXH4), 1 copy

Evidence: biological system reconstruction evidence based on orthology evidence used in manual assertion (ECO:0005544)
References: PMID 19693543, PMID 12297042